Fluoxetine
Mammalia, Comparative Toxicogenomics Database, MeSH D005473

Fluoxetine affects the activity of protein mutant form:
- KCNK2 (PMID 21740918)

Fluoxetine results in decreased activity of protein:
- KCNK2 (PMID 21740918)

Interactions in context:
- Fluoxetine inhibits the reaction [KCNK2 protein results in increased transport of Potassium] (PMID 21740918)
